Metabolic Role of PTEN in Insulin Signaling and Resistance
Metabolic Role of PTEN in Insulin Signaling and Resistance. Yu Zhe Li, et al. Cold Spring Harb Perspect Med. 2020 Aug;10(8):a036137. PMC7397839, F1

Schematic of insulin signaling pathway. The insulin pathway is activated by the binding of insulin to the insulin receptor. Binding of insulin to its receptor will recruit insulin receptor substrate (IRS) to phosphorylate the tyrosine kinase (TK) domains of the insulin receptor. The activated IRS will then phosphorylate and activate PI3K. Activated phosphoinositide 3-kinase (PI3K) will facilitate the phosphorylation of PIP2 to PIP3. PTEN acts as a negative inhibitor of the phosphorylation of PIP2 to PIP3 as it promotes the phosphorylation of PIP3 back to PIP2. PIP3 will activate downstream PDK that promotes GLUT4 translocation to the plasma membrane of skeletal muscles. Alternatively, IRS phosphorylates and activates the GRB2/SHC/SOS pathway, which promotes the phosphorylation of Ras-GDP to Ras-GTP. Ras-GTP ultimately activates ERK1/2, which mediates GLUT4 transcription and cellular proliferation.

Automatic matches of the figure's words to Homo sapiens gene names (unchecked): PTEN, MTOR, GRB2
